Organism: Lachnoclostridium phytofermentans (strain ATCC 700394 / DSM 18823 / ISDg) (Clostridium phytofermentans)

Sub-pathway: glycine from L-serine
Step 1 of 1: Serine hydroxymethyltransferase, gene glyA (Cphy_3274), UniProt A9KSH6, EC 2.1.2.1
  (6R)-5,10-methylene-5,6,7,8-tetrahydrofolate + glycine + H2O = (6S)-5,6,7,8-tetrahydrofolate + L-serine [RHEA:15481]
  Cofactors: pyridoxal 5'-phosphate
  Location: Cytoplasm
  Evidence for the pathway: by sequence model

Pathway: glycine biosynthesis (amino-acid biosynthesis) in Lachnoclostridium phytofermentans (strain ATCC 700394 / DSM 18823 / ISDg) (Clostridium phytofermentans).
